Pathway figure: Gal-3 in leukemia progression and drug resistance
Paper: Galectins-1, -3 and -9 in leukemia: mechanistic insights and therapeutic translation. Tianning Wang, et al. Front Immunol. 2025;16(NA). PMC12507592, F3
Candidate Homo sapiens genes, from OCR of the figure and alias matching: FAS, MSC, CTNNB1, CCND1

Caption: Role of Gal-3 in leukemia progression and drug resistance. Gal-3 drives leukemia progression by enhancing the survival and proliferation of leukemia cells as well as modulation of the microenvironment through key signaling pathways and stromal interactions (A), while also inducing chemoresistance mediated by autocrine loops and niche remodeling (B). (This diagram was created using MedPeer)
